MNXR182722: TrnRxn_cpd30678

Reaction: (3,4-dichlorophenyl)methyl carbamimidothioate hydrochloride [side 1] = (3,4-dichlorophenyl)methyl carbamimidothioate hydrochloride [side 2]
Mass and charge balanced. Transport between compartments.
Compounds:
- (3,4-dichlorophenyl)methyl carbamimidothioate hydrochloride (MNXM171847; seedM:cpd30678)

The same reaction in each source database:
- ModelSEED rxn39114 (TrnRxn_cpd30678): (3,4-dichlorophenyl)methyl carbamimidothioate hydrochloride [inside] = (3,4-dichlorophenyl)methyl carbamimidothioate hydrochloride [outside]
